17-dihydroequilenin
Homo sapiens, Comparative Toxicogenomics Database, MeSH C037874

Effects on cell and tissue processes:
- 17-dihydroequilenin results in decreased lipoprotein oxidation, in Plasma (PMID 11723413)
